MNXR157499: 2.7.7.39-RXN

Reaction: PMF (MNXM01) [side 1] + CTP (MNXM1103718) [side 1] + H(+) (MNXM1) [side 1] + sn-glycerol 3-phosphate (MNXM66) [side 1] = PMF (MNXM01) [side 2] + diphosphate (MNXM11) [side 1] + CDP-glycerol (MNXM740148) [side 1]
Mass and charge balanced. Transport between compartments.
Compounds:
- PMF (MNXM01; mnx:PMF), H, charge 1, SMILES [H+]
- CTP (MNXM1103718; chebi:37563), C9H12N3O14P3, charge -4, SMILES NC1=NC(=O)N([C@@H]2O[C@H](COP(=O)([O-])OP(=O)([O-])OP(=O)([O-])[O-])[C@@H](O)[C@H]2O)C=C1
- H(+) (MNXM1; mnx:PROTON), H, charge 1, SMILES [H+]
- sn-glycerol 3-phosphate (MNXM66; chebi:57597), C3H7O6P, charge -2, SMILES O=P([O-])([O-])OC[C@H](O)CO
- diphosphate (MNXM11; chebi:33019), HO7P2, charge -3, SMILES [H]OP(=O)([O-])OP(=O)([O-])[O-]
- CDP-glycerol (MNXM740148; chebi:58311), C12H19N3O13P2, charge -2, SMILES NC1=NC(=O)N([C@@H]2O[C@H](COP(=O)([O-])OP(=O)([O-])OC[C@H](O)CO)[C@@H](O)[C@H]2O)C=C1
EC numbers: 2.7.7.39 (glycerol-3-phosphate cytidylyltransferase)

The same reaction in each source database:
- BiGG G3PCT_2 (2.7.7.39-RXN): CTP C9H12N3O14P3 [cytosol] + Glycerol 3-phosphate [cytosol] + H+ [cytosol] = Diphosphate [cytosol] + H+ [periplasm] + CDPglycerol C12H19N3O13P2 [cytosol]
